Pathway figure: Representative model of the NRF2 signaling pathway activation in Friedreich’s Ataxia (FA), based on literature evidences
Paper: Oxidative Stress in DNA Repeat Expansion Disorders: A Focus on NRF2 Signaling Involvement. Piergiorgio La Rosa, et al. Biomolecules. 2020 May;10(5):702. PMC7277112, F2
Candidate Homo sapiens genes, from OCR of the figure and alias matching: GCLC, GCA, GMCL1, GMCL2, GSS, PRNP, GABPA, NFE2L2, FXN

Caption: Representative model of the NRF2 signaling pathway activation in Friedreich’s Ataxia (FA), based on literature evidences. NRF2 inducers determine the activation of antioxidant genes transcription and the upregulation of enzymes involved in the regulation of glutathione (GSH) expression, rebalancing the unpaired GSH/GSSG ratio and reducing oxidative stress and lipid peroxidation. Importantly, NRF2 also increases frataxin (FXN) levels, thus partially rescuing the mitochondrial defects observed in FA pathology.
